murein hydrolase activator
KEGG ortholog K22719
Symbol: envC

[Functional classification]
KEGG Orthology (KO) > Not Included in Pathway or Brite > Unclassified: signaling and cellular processes > Cell growth

[Genes in model organisms]
Escherichia coli K-12 MG1655: envC
Pseudomonas aeruginosa PAO1: PA5133

[Cross-references]
COG: COG4942

[References]
Seiffer D et al. EnvC, a new lipoprotein of the cytoplasmic membrane of Escherichia coli. FEMS Microbiol Lett 107:175-8 (1993) PMID:8472900
